# References for The Disulfide Bond Oxidoreductase D (DsbD) Family (TC 5.A.1)

Appia-Ayme, C. and B.C. Berks. (2002). SoxV, an orthologue of the CcdA disulfide transporter, is involved in thiosulfate oxidation in Rhodovulum sulfidophilum and reduces the periplasmic thioredoxin SoxW. Biochem. Biophys. Res. Commun. 296: 737-741.
Bardischewsky, F. and C.G. Friedrich. (2001). Identification of CcdA in Paracoccus pantotrophus GB17: disruption of ccdA causes complete deficiency in c-type cytochromes. J. Bacteriol. 183: 257-263.
Brunker, P., D. Rother, R. Sedlmeier, J. Klein, R. Mattes, and J. Altenbuchner. (1996). Regulation of the operon responsible for broad-spectrum mercury resistance in Streptomyces lividans 1326. Mol. Genet. 251: 307-315.
Chistoserdov, A.Y., J. Boyd, F.S. Mathews, and M.E. Lidstrom. (1992). The genetic organization of the mau gene cluster of the facultative autotroph Paracoccus denitrificans. Biochem. Biophys. Res. Commun. 184: 1181-1189.
Cho, S.H. and J.F. Collet. (2013). Many roles of the bacterial envelope reducing pathways. Antioxid Redox Signal 18: 1690-1698.
Cho, S.H., and J. Beckwith. (2006). Mutations of the Membrane-Bound Disulfide Reductase DsbD That Block Electron Transfer Steps from Cytoplasm to Periplasm in Escherichia coli. J. Bacteriol. 188: 5066-5076.
Cho, S.H., D. Parsonage, C. Thurston, R.J. Dutton, L.B. Poole, J.F. Collet, and J. Beckwith. (2012). A new family of membrane electron transporters and its substrates, including a new cell envelope peroxiredoxin, reveal a broadened reductive capacity of the oxidative bacterial cell envelope. MBio 3:.
Choudhury, P. and R. Kumar. (1996). Association of metal tolerance with multiple antibiotic resistance of enteropathogenic organisms isolated from coastal region of deltaic Sunderbans. Indian J. Med. Res. 104: 148-151.
Collet, J.-F. and J.C.A. Bardwell. (2002). Oxidative protein folding in bacteria. Mol. Microbiol. 44: 1-8.
Goldstone, D.C., P. Metcalf, and E.N. Baker. (2016). Structure of the ectodomain of the electron transporter Rv2874 from Mycobacterium tuberculosis reveals a thioredoxin-like domain combined with a carbohydrate-binding module. Acta Crystallogr D Struct Biol 72: 40-48.
Gupta, S.D., H.C. Wu, and P.D. Rick. (1997). A Salmonella typhimurium genetic locus which confers copper tolerance on copper-sensitive mutants of Escherichia coli. J. Bacteriol. 179: 4977-4984.
Katzen, F. and J. Beckwith. (2000). Transmembrane electron transfer by the membrane protein DsbD occurs via a disulfide bond cascade. Cell 103: 769-779.
Kimball, R.A., L. Martin, and M.H. Saier, Jr. (2003). Reversing transmembrane electron flow: The DsbD and DsbB protein families. J. Mol. Microbiol. Biotechnol. 5: 133-149.
Krupp, R., C. Chan, and D. Missiakas. (2001). DsbD-catalyzed transport of electrons across the membrane of Escherichia coli. J. Biol. Chem. 276: 3696-3701.
Le Brun, N.E., J. Bengtsson, and L. Hederstedt. (2000). Genes required for cytochrome c synthesis in Bacillus subtilis. Mol. Microbiol. 36: 638-650.
Porat, A., S.H. Cho, and J. Beckwith. (2004). The unusual transmembrane electron transporter DsbD and its homologues: a bacterial family of disulfide reductases. Res. Microbiol. 155: 617-622.
Rozhkova, A., C.U. Stirnimann, P. Frei, U. Grauschopf, R. Brunisholz, M.G. Grütter, G. Capitani, and R. Glockshuber. (2004). Structural basis and kinetics of inter- and intramolecular disulfide exchange in the redox catalyst DsbD. EMBO. J. 23: 1709-1719.
Sedlmeier, R. and J. Altenbuchner. (1992). Cloning and DNA sequence analysis of the mercury resistance genes of Streptomyces lividans. Mol. Gen. Genet. 236: 76-85.
Stirnimann, C.U., A. Rozhkova, U. Grauschopf, R.A. Böckmann, R. Glockshuber, G. Capitani, and M.G. Grütter. (2006). High-resolution structures of Escherichia coli cDsbD in different redox states: A combined crystallographic, biochemical and computational study. J. Mol. Biol. 358: 829-845.
Van Spanning, R.J., C.J. van der Palen, D.J. Slotboom, W.N. Reijnders, A.H. Stouthamer, and J.A. Duine. (1994). Expression of the mau genes involved in methylamine metabolism in Paracoccus denitrificans is under control of a LysR-type transcriptional activator. Eur. J. Biochem. 226: 201-210.
Williamson, J.A., S.H. Cho, J. Ye, J.F. Collet, J.R. Beckwith, and J.J. Chou. (2015). Structure and multistate function of the transmembrane electron transporter CcdA. Nat Struct Mol Biol 22: 809-814.
Zhou, Y. and J.H. Bushweller. (2018). Solution structure and elevator mechanism of the membrane electron transporter CcdA. Nat Struct Mol Biol 25: 163-169.